A human signalling or metabolic network element (an asterisk marks a variant)

## Definition
CE -- LIPA -> Cholesterol+FA

## Steps
1. CE (Cholesterol ester) is converted or moved to Cholesterol+FA (Cholesterol+Fatty acid) by LIPA.

## Metabolites
Cholesterol ester (C02530)
Cholesterol (C00187)
Fatty acid (C00162)

## Genes
LIPA; lipase A, lysosomal acid type (GeneID 3988)

The network described above: Hydrolyzing AC-derived cholesterol esters in the lysosome
KEGG network element N01780, Homo sapiens
Type: Reference

## Network maps
Efferocytosis (nt06535)

## Pathways
Efferocytosis (hsa04148)

## References
Gomaraschi M et al. Lysosomal Acid Lipase: From Cellular Lipid Handler to Immunometabolic Target. Trends Pharmacol Sci 40:104-115 (2019) doi:10.1016/j.tips.2018.12.006
Viaud M et al. Lysosomal Cholesterol Hydrolysis Couples Efferocytosis to Anti-Inflammatory Oxysterol Production. Circ Res 122:1369-1384 (2018) doi:10.1161/CIRCRESAHA.117.312333
Mota AC et al. Lysosome-Dependent LXR and PPARdelta Activation Upon Efferocytosis in Human Macrophages. Front Immunol 12:637778 (2021) doi:10.3389/fimmu.2021.637778
Zhang J et al. Mechanisms of efferocytosis in determining inflammation resolution: Therapeutic potential and the association with cardiovascular disease. Br J Pharmacol 179:5151-5171 (2022) doi:10.1111/bph.15939
